Git1, G protein-coupled receptor kinase interacting ArfGAP 1 (Macaca mulatta)
============================================================

Lipid-related gene in the LIPID MAPS Proteome Database (LMP012793). Gene ID 83709. UniProt Q9Z272.

Alternate names: ARF GTPase-activating protein GIT1; CAT1; CAT-1; ARF GAP GIT1; GRK-interacting protein 1; G protein-coupled receptor kinase interactor 1; G protein-coupled receptor kinase-interactor 1; cool-associated and tyrosine-phosphorylated protein 1; G protein-coupled receptor kinase-associated ADP ribosylation factor GTPase-activating protein (GIT1);
Map Location: 10q26
Summary: mediates beta2-adrenergic receptor endocytosis [RGD, Feb 2006]
KEGG pathways: Endocytosis; Regulation of actin cytoskeleton
GO function: ARF GTPase activator activity (IDA); protein homodimerization activity (IDA); small GTPase binding (IDA); zinc ion binding (IEA)
GO process: positive regulation of GTPase activity (IDA); regulation of ARF GTPase activity (IEA); regulation of G-protein coupled receptor protein signaling pathway (IDA)
GO component: cytoplasm (IEA); focal adhesion (TAS)
Domains: Ankyrin repeat; Ankyrin repeat-containing domain; Arf GTPase activating protein; GIT1_C; GIT_SHD